E2F4: pathway-derived functional interactions
Reactome functional interaction network. Organism: Homo sapiens.

E2F4 acts on [activation, expression control, same complex, same reaction, shared input] RBL1.
E2F4 acts on [activation, same complex, same reaction, shared input] RBL2.
E2F4 acts on [expression control] ATRX, BRCA1, BRD8, BRD9, BUB1, CDCA7, CDK1, CEP152, CEP295, CEP89, CRKL, CTCF, CTDSPL2, DDX11, DEK, DIAPH3, DYNC2I2, EFCAB7, ERBB3, EZH2, FANCL, FOXM1, HMGB2, IQGAP3, ITGB3BP, KIF24, LRIF1, MAPK1, MCM4, MXD3, NSD2, PCNT, PLK4, PRKDC, PTBP1, RAB8A, RCC1, RNPS1, SHC1, SNAP29, SRSF10, SRSF2, STAT5A, TBC1D31, THAP7, TIMELESS, TRIM28, TROAP, ZFPL1, ZKSCAN2, ZNF367, ZWINT.
E2F4 inhibits (-) and is acted on by [activation, inhibition] E2F1, MAX, MYBL2, MYC, SP1.
E2F4 is acted on by [activation, expression control, inhibition, same complex, same reaction] TFDP1.
E2F4 is acted on by [activation, expression control, inhibition] E2F2, E2F3.
E2F4 is acted on by [activation, same complex, same reaction, shared input] TFDP2.
E2F4 is acted on by [catalysis] CCND1, CCND2, CCND3, CDK4, CDK6, CDKN1A, CDKN1B.
E2F4 is acted on by [expression control] GABPA, REST.
E2F4 is functionally linked, without direction, to [same complex, same reaction, shared input] HDAC1, LIN37, LIN52, LIN54, LIN9, RBBP4.
E2F4 is functionally linked, without direction, to [same complex, shared input] CBX4, CDK2, CEBPA, CTBP1, DDX20, ETV3, RB1, SIN3B, SMAD2, SMAD3, SMAD4, SMARCA2, TP53.
E2F4 is functionally linked, without direction, to [same complex] KAT2A, TRRAP.
E2F4 is functionally linked, without direction, to [same reaction] E2F5.